vac14, vac14 homolog (S. cerevisiae) (Danio rerio)

Lipid-related gene in the LIPID MAPS Proteome Database (LMP011866). Gene ID 447912. UniProt Q66L58.

Synonyms: fb68e05; wu:fb68e05; zgc:100945
Alternate names: protein VAC14 homolog
Function: The PI(3,5)P2 regulatory complex regulates both the synthesis and turnover of phosphatidylinositol 3,5-bisphosphate (PtdIns(3,5)P2). Acts as a positive activator of PIKfyve kinase activity (By similarity). {ECO:0000250}.
Similarity: Belongs to the VAC14 family. {ECO:0000305}.
Similarity: Contains 6 HEAT repeats. {ECO:0000305}.
Subcellular Location: Endosome membrane {ECO:0000250}.
Subunit: Component of the PI(3,5)P2 regulatory complex/PAS complex, at least composed of PIKFYVE, FIG4 and VAC14. VAC14 nucleates the assembly of the complex and serves as a scaffold (By similarity). {ECO:0000250}.
Reactome pathways: PI Metabolism; Synthesis of PIPs at the early endosome membrane; Synthesis of PIPs at the Golgi membrane; Synthesis of PIPs at the late endosome membrane
GO process: regulation of lipid kinase activity (IEA)
GO component: endosome (IEA); PAS complex (IEA)
Domains: Armadillo-like helical; Armadillo-type fold; Vacuolar protein 14 C-terminal Fig4-binding domain; Vacuole morphology and inheritance protein 14